streptolysin O
Caenorhabditis elegans, Comparative Toxicogenomics Database, MeSH C025964

Interactions in context:
- JUN-1 protein results in decreased susceptibility to streptolysin O (PMID 21408619)
- KGB-1 protein results in decreased susceptibility to streptolysin O (PMID 21408619)
